geniposide
Homo sapiens, Comparative Toxicogenomics Database, MeSH C007835

Geniposide metabolite results in increased expression of protein:
- BAX, CASP3 (PMID 22245672)

Geniposide metabolite results in increased expression of mRNA:
- BAX (PMID 22245672)

Geniposide metabolite results in decreased expression of mRNA:
- BCL2 (PMID 22245672)

Geniposide metabolite results in decreased expression of protein:
- BCL2 (PMID 22245672)

Geniposide metabolite results in increased activity of protein:
- CASP3 (PMID 22245672)

Interactions in context:
- [geniposide co-treated with Hydrogen Peroxide] results in increased expression of AKT1 mRNA (PMID 37940031)
- geniposide inhibits the reaction [Hydrogen Peroxide results in decreased expression of AKT1 protein] (PMID 37940031)
- geniposide inhibits the reaction [Hydrogen Peroxide results in decreased expression of BCL2 mRNA] (PMID 37940031)
- geniposide inhibits the reaction [Hydrogen Peroxide results in decreased expression of BCL2 protein] (PMID 37940031)
- geniposide inhibits the reaction [Hydrogen Peroxide results in decreased expression of DNMT1 mRNA] (PMID 37940031)
- geniposide inhibits the reaction [Hydrogen Peroxide results in decreased expression of DNMT1 protein] (PMID 37940031)
- [geniposide co-treated with Hydrogen Peroxide] results in increased expression of FOXO1 protein (PMID 37940031)
- geniposide inhibits the reaction [Hydrogen Peroxide results in increased expression of FOXO1 mRNA] (PMID 37940031)
- geniposide inhibits the reaction [Hydrogen Peroxide results in decreased expression of MECP2 mRNA] (PMID 37940031)
- [geniposide co-treated with Hydrogen Peroxide] results in decreased expression of TET1 mRNA (PMID 37940031)
- [geniposide co-treated with Hydrogen Peroxide] results in decreased expression of TET1 protein (PMID 37940031)
- [geniposide co-treated with Hydrogen Peroxide] results in decreased expression of TET2 mRNA (PMID 37940031)
- [geniposide co-treated with Hydrogen Peroxide] results in decreased expression of TET2 protein (PMID 37940031)
- geniposide inhibits the reaction [Hydrogen Peroxide results in increased expression of TP53 mRNA] (PMID 37940031)
- geniposide inhibits the reaction [Hydrogen Peroxide results in increased expression of TP53 protein] (PMID 37940031)

Effects on cell and tissue processes:
- geniposide results in decreased cellular metabolic process, in HEK293 Cells (PMID 37406755)
- geniposide inhibits the reaction [Hydrogen Peroxide results in decreased DNA methylation on cytosine], in Hepatocytes (PMID 37940031)
- geniposide inhibits the reaction [Hydrogen Peroxide results in decreased DNA-methyltransferase activity], in Hepatocytes (PMID 37940031)
- geniposide inhibits the reaction [Hydrogen Peroxide results in increased negative regulation of cell cycle process], in Hepatocytes (PMID 37940031)
- geniposide inhibits the reaction [Hydrogen Peroxide results in increased negative regulation of cell population proliferation], in Hepatocytes (PMID 37940031)
- geniposide inhibits the reaction [Hydrogen Peroxide results in increased positive regulation of apoptotic process], in Hepatocytes (PMID 37940031)
